sodium arsenite (part 5 of 17)
Rattus norvegicus, Comparative Toxicogenomics Database, MeSH C017947

- [alpha-Tocopherol co-treated with Ascorbic Acid] inhibits the reaction [sodium arsenite results in increased expression of ITGA4 mRNA] (PMID 39325335)
- [alpha-Tocopherol co-treated with Ascorbic Acid] inhibits the reaction [sodium arsenite results in increased expression of ITGA4 protein] (PMID 39325335)
- [Ascorbic Acid co-treated with alpha-Tocopherol] inhibits the reaction [sodium arsenite results in increased expression of ITGA4 mRNA] (PMID 37704839)
- [alpha-Tocopherol co-treated with Ascorbic Acid] inhibits the reaction [sodium arsenite results in increased expression of ITGAM mRNA] (PMID 39325335)
- [alpha-Tocopherol co-treated with Ascorbic Acid] inhibits the reaction [sodium arsenite results in increased expression of ITGAM protein] (PMID 39325335)
- [Ascorbic Acid co-treated with alpha-Tocopherol] inhibits the reaction [sodium arsenite results in increased expression of ITGAM mRNA] (PMID 37704839)
- RTKI cpd inhibits the reaction [sodium arsenite results in increased expression of JUN mRNA] (PMID 9710602)
- sodium arsenite results in increased expression of and results in increased activity of JUN protein (PMID 11353137)
- Sodium Selenite inhibits the reaction [sodium arsenite results in increased expression of KAT2A mRNA] (PMID 39354181)
- Sodium Selenite inhibits the reaction [sodium arsenite results in increased expression of KAT2A protein] (PMID 39354181)
- [sodium arsenite results in increased abundance of Arsenic] which results in decreased expression of KDR protein (PMID 33904385)
- Silybin inhibits the reaction [sodium arsenite results in increased expression of KEAP1] (PMID 24062023)
- sodium arsenite results in decreased expression of and results in decreased secretion of KL protein (PMID 32736004)
- Benzo(a)pyrene promotes the reaction [sodium arsenite results in decreased expression of KRT8 protein] (PMID 16456883)
- sodium arsenite promotes the reaction [Benzo(a)pyrene results in decreased expression of KRT8 protein] (PMID 16456883)
- [alpha-Tocopherol co-treated with Ascorbic Acid] inhibits the reaction [sodium arsenite results in increased expression of LBP mRNA] (PMID 39325335)
- [Ascorbic Acid co-treated with alpha-Tocopherol] inhibits the reaction [sodium arsenite results in increased expression of LBP mRNA] (PMID 37704839)
- Curcumin inhibits the reaction [sodium arsenite results in decreased expression of LHB protein] (PMID 31199764)
- Glutathione inhibits the reaction [sodium arsenite results in decreased expression of LHB protein] (PMID 20580664)
- Polysaccharides inhibits the reaction [sodium arsenite results in decreased expression of LHB protein] (PMID 31163222)
- [sodium arsenite results in increased abundance of Arsenic] which results in decreased expression of LHB protein (PMID 38798119)
- Sodium Selenite inhibits the reaction [sodium arsenite results in decreased expression of LHB protein] (PMID 12883085)
- Succimer inhibits the reaction [sodium arsenite results in decreased expression of LHB protein] (PMID 31163222)
- Tretinoin inhibits the reaction [sodium arsenite results in decreased expression of LHB protein] (PMID 21964460)
- [sodium arsenite results in increased abundance of Arsenic] which results in decreased expression of LYVE1 mRNA (PMID 37999580)
- [sodium arsenite results in increased abundance of Arsenic] which results in decreased expression of LYVE1 protein (PMID 37999580)
- [sodium arsenite co-treated with lead acetate co-treated with Cadmium Chloride] affects the expression of MAG protein (PMID 23680456)
- [Ascorbic Acid co-treated with alpha-Tocopherol] inhibits the reaction [sodium arsenite results in decreased expression of MAN1A1 mRNA] (PMID 37704839)
- carvacrol inhibits the reaction [sodium arsenite results in increased expression of MAP1LC3A mRNA] (PMID 39318027)
- carvacrol inhibits the reaction [sodium arsenite results in increased expression of MAP1LC3B mRNA] (PMID 39318027)
- [[sodium arsenite results in increased abundance of Arsenic] co-treated with [Sodium Fluoride results in increased abundance of Fluorides]] results in increased expression of MAP1LC3B mRNA (PMID 31844926)
- [sodium arsenite results in increased abundance of Arsenic] which results in increased expression of MAP1LC3B mRNA (PMID 31844926)
- [sodium arsenite results in increased abundance of Arsenic] which results in decreased expression of MAP2 protein (PMID 35993674)
- 2-(2-amino-3-methoxyphenyl)-4H-1-benzopyran-4-one inhibits the reaction [sodium arsenite results in increased activity of MAPK1 protein] (PMID 14514659)
- 2-(2-amino-3-methoxyphenyl)-4H-1-benzopyran-4-one inhibits the reaction [sodium arsenite results in increased phosphorylation of and results in increased activity of MAPK1 protein] (PMID 9710602)
- [Ascorbic Acid co-treated with alpha-Tocopherol] inhibits the reaction [sodium arsenite results in increased phosphorylation of MAPK1 protein] (PMID 37704839)
- [Cadmium Chloride co-treated with sodium arsenite co-treated with lead acetate] results in increased phosphorylation of MAPK1 protein (PMID 20829427)
- Curcumin inhibits the reaction [sodium arsenite results in decreased phosphorylation of MAPK1 protein] (PMID 29723552)
- Cycloheximide promotes the reaction [[sodium arsenite co-treated with Hydrogen Peroxide] results in increased phosphorylation of MAPK1 protein] (PMID 12472888)
- RTKI cpd inhibits the reaction [sodium arsenite results in increased phosphorylation of and results in increased activity of MAPK1 protein] (PMID 9710602)
- [sodium arsenite co-treated with Hydrogen Peroxide] results in increased phosphorylation of MAPK1 protein (PMID 12472888)
- sodium arsenite promotes the reaction [Benzo(a)pyrene results in increased phosphorylation of MAPK1 protein] (PMID 16456883)
- [sodium arsenite results in increased abundance of Arsenic] which results in increased phosphorylation of MAPK1 protein (PMID 35307918)
- sodium arsenite results in increased phosphorylation of and results in increased activity of MAPK1 protein (PMID 9710602)
- Suramin inhibits the reaction [sodium arsenite results in increased phosphorylation of and results in increased activity of MAPK1 protein] (PMID 9710602)
- Taurine inhibits the reaction [sodium arsenite results in increased expression of MAPK1 protein modified form] (PMID 19672740)
- Taurine inhibits the reaction [sodium arsenite results in increased phosphorylation of MAPK1 protein] (PMID 19429265)
- Curcumin inhibits the reaction [sodium arsenite results in increased expression of MAPK10 protein] (PMID 27966075)
- Curcumin inhibits the reaction [sodium arsenite results in increased phosphorylation of MAPK10 protein] (PMID 24952339)
- p-coumaric acid inhibits the reaction [sodium arsenite results in increased expression of MAPK14 mRNA] (PMID 24497207)
- SB 203580 inhibits the reaction [sodium arsenite results in increased activity of MAPK14 protein] (PMID 8971075)
- [sodium arsenite results in increased abundance of Arsenic] which results in increased expression of MAPK14 mRNA (PMID 36822304)
- zingerone inhibits the reaction [[sodium arsenite results in increased abundance of Arsenic] which results in increased expression of MAPK14 mRNA] (PMID 36822304)
- zingerone inhibits the reaction [sodium arsenite results in increased expression of MAPK14 mRNA] (PMID 38897041)
- [sodium arsenite results in increased abundance of Arsenic] which results in increased expression of MAPK15 mRNA (PMID 36822304)
- zingerone inhibits the reaction [[sodium arsenite results in increased abundance of Arsenic] which results in increased expression of MAPK15 mRNA] (PMID 36822304)
- zingerone inhibits the reaction [sodium arsenite results in increased expression of MAPK15 mRNA] (PMID 38897041)
- 2-(2-amino-3-methoxyphenyl)-4H-1-benzopyran-4-one inhibits the reaction [sodium arsenite results in increased activity of MAPK3 protein] (PMID 14514659)
- 2-(2-amino-3-methoxyphenyl)-4H-1-benzopyran-4-one inhibits the reaction [sodium arsenite results in increased phosphorylation of and results in increased activity of MAPK3 protein] (PMID 9710602)
- [Ascorbic Acid co-treated with alpha-Tocopherol] inhibits the reaction [sodium arsenite results in increased phosphorylation of MAPK3 protein] (PMID 37704839)
- [Cadmium Chloride co-treated with sodium arsenite co-treated with lead acetate] results in increased phosphorylation of MAPK3 protein (PMID 20829427)
- Curcumin inhibits the reaction [sodium arsenite results in decreased phosphorylation of MAPK3 protein] (PMID 29723552)
- Cycloheximide promotes the reaction [sodium arsenite promotes the reaction [Hydrogen Peroxide results in increased phosphorylation of MAPK3 protein]] (PMID 12472888)
- RTKI cpd inhibits the reaction [sodium arsenite results in increased phosphorylation of and results in increased activity of MAPK3 protein] (PMID 9710602)
- sodium arsenite promotes the reaction [Benzo(a)pyrene results in increased phosphorylation of MAPK3 protein] (PMID 16456883)
- sodium arsenite promotes the reaction [Hydrogen Peroxide results in increased phosphorylation of MAPK3 protein] (PMID 12472888)
- [sodium arsenite results in increased abundance of Arsenic] which results in increased phosphorylation of MAPK3 protein (PMID 35307918)
- sodium arsenite results in increased phosphorylation of and results in increased activity of MAPK3 protein (PMID 9710602)
- Suramin inhibits the reaction [sodium arsenite results in increased phosphorylation of and results in increased activity of MAPK3 protein] (PMID 9710602)
- Taurine inhibits the reaction [sodium arsenite results in increased expression of MAPK3 protein modified form] (PMID 19672740)
- Taurine inhibits the reaction [sodium arsenite results in increased phosphorylation of MAPK3 protein] (PMID 19429265)
- 2-(2-amino-3-methoxyphenyl)-4H-1-benzopyran-4-one inhibits the reaction [[Cadmium Chloride co-treated with sodium arsenite co-treated with lead acetate] results in increased phosphorylation of MAPK8 protein] (PMID 20829427)
- [Cadmium Chloride co-treated with sodium arsenite co-treated with lead acetate] results in increased phosphorylation of MAPK8 protein (PMID 20829427)
- Curcumin inhibits the reaction [sodium arsenite results in increased expression of MAPK8 protein] (PMID 27966075)
- Curcumin inhibits the reaction [sodium arsenite results in increased phosphorylation of MAPK8 protein] (PMID 24952339)
- Galactose promotes the reaction [sodium arsenite results in increased expression of MAPK8 mRNA] (PMID 35259467)
- MAPK8 mutant form results in decreased susceptibility to [sodium arsenite co-treated with Cysteine deficiency co-treated with Methionine deficiency] (PMID 11312036)
- O(2)-vinyl-1-(pyrrolidin-1-yl)diazen-1-ium-1,2-diolate inhibits the reaction [sodium arsenite results in increased activity of MAPK8 protein] (PMID 17658681)
- p-coumaric acid inhibits the reaction [sodium arsenite results in increased expression of MAPK8 mRNA] (PMID 24497207)
- [sodium arsenite results in increased abundance of Arsenic] which results in increased expression of MAPK8 mRNA (PMID 36822304)
- [sodium arsenite results in increased abundance of Arsenic] which results in increased phosphorylation of MAPK8 protein (PMID 35307918)
- Vinyl Compounds analog inhibits the reaction [sodium arsenite results in increased phosphorylation of MAPK8 protein] (PMID 21621526)
- zingerone inhibits the reaction [[sodium arsenite results in increased abundance of Arsenic] which results in increased expression of MAPK8 mRNA] (PMID 36822304)
- zingerone inhibits the reaction [sodium arsenite results in increased expression of MAPK8 mRNA] (PMID 38897041)
- 2-(2-amino-3-methoxyphenyl)-4H-1-benzopyran-4-one inhibits the reaction [[Cadmium Chloride co-treated with sodium arsenite co-treated with lead acetate] results in increased phosphorylation of MAPK9 protein] (PMID 20829427)
- [Cadmium Chloride co-treated with sodium arsenite co-treated with lead acetate] results in increased phosphorylation of MAPK9 protein (PMID 20829427)
- Curcumin inhibits the reaction [sodium arsenite results in increased expression of MAPK9 protein] (PMID 27966075)
- Curcumin inhibits the reaction [sodium arsenite results in increased phosphorylation of MAPK9 protein] (PMID 24952339)
- O(2)-vinyl-1-(pyrrolidin-1-yl)diazen-1-ium-1,2-diolate inhibits the reaction [sodium arsenite results in increased activity of MAPK9 protein] (PMID 17658681)
- Vinyl Compounds analog inhibits the reaction [sodium arsenite results in increased phosphorylation of MAPK9 protein] (PMID 21621526)
- SB 203580 inhibits the reaction [sodium arsenite results in increased activity of MAPKAPK2 protein] (PMID 9288946, 9877156)
- 4,4',4''-(4-propyl-((1)H)-pyrazole-1,3,5-triyl) tris-phenol inhibits the reaction [[sodium arsenite results in increased abundance of Arsenic] which results in increased phosphorylation of MAPT protein] (PMID 35993674)
- Lithium Chloride inhibits the reaction [[sodium arsenite results in increased abundance of Arsenic] which results in increased phosphorylation of MAPT protein] (PMID 35993674)
- [sodium arsenite results in increased abundance of Arsenic] which results in increased phosphorylation of MAPT protein (PMID 35993674)
- [sodium arsenite co-treated with lead acetate co-treated with Cadmium Chloride] results in decreased expression of MBP protein (PMID 23680456)
- [sodium arsenite results in increased abundance of Arsenic] which results in increased expression of MBP protein (PMID 33739591)
- Melatonin inhibits the reaction [[sodium arsenite results in increased abundance of Arsenic] which results in decreased expression of MCL1 protein] (PMID 38229313)
- [sodium arsenite results in increased abundance of Arsenic] which results in decreased expression of MCL1 protein (PMID 38229313)
- METTL14 promotes the reaction [sodium arsenite results in increased phosphorylation of SMAD2 protein] (PMID 38714084)
- METTL14 promotes the reaction [sodium arsenite results in increased phosphorylation of SMAD3 protein] (PMID 38714084)
- METTL14 protein promotes the reaction [sodium arsenite results in increased methylation of TGFB1 mRNA] (PMID 38714084)
- [METTL14 protein promotes the reaction [sodium arsenite results in increased methylation of TGFB1 mRNA]] which results in increased expression of TGFB1 protein (PMID 38714084)
- METTL14 protein promotes the reaction [sodium arsenite results in increased stability of TGFB1 mRNA] (PMID 38714084)
- sodium arsenite promotes the reaction [METTL14 protein binds to TGFB1 mRNA] (PMID 38714084)
- sodium arsenite inhibits the reaction [Gallic Acid results in increased activity of MGST1 protein] (PMID 16125204)
- sodium arsenite inhibits the reaction [[Peroxynitrous Acid co-treated with Glutathione] results in increased activity of MGST1 protein] (PMID 16386761)
- [sodium arsenite results in increased abundance of arsenite] which results in decreased expression of MIR134 mRNA (PMID 31555879)
- [sodium arsenite results in increased abundance of arsenite] which results in increased expression of MIR146A mRNA (PMID 31555879)
- MIR155 promotes the reaction [sodium arsenite results in decreased activity of SOD1 protein] (PMID 38423337)
- MIR29A mRNA affects the susceptibility to sodium arsenite (PMID 35314868)
- [sodium arsenite results in increased abundance of arsenite] which results in increased expression of MIR29B1 mRNA (PMID 31555879)
- Melatonin inhibits the reaction [[sodium arsenite results in increased abundance of Arsenic] which results in increased expression of MIR34A mRNA] (PMID 38229313)
- [sodium arsenite results in increased abundance of Arsenic] which results in increased expression of MIR34A mRNA (PMID 38229313)
- [sodium arsenite results in increased abundance of arsenite] which results in increased expression of MIR369 mRNA (PMID 31555879)
- [sodium arsenite results in increased abundance of arsenite] which results in decreased expression of MIR409 mRNA (PMID 31555879)
- [sodium arsenite results in increased abundance of arsenite] which results in decreased expression of MIR410 mRNA (PMID 31555879)
- [sodium arsenite results in increased abundance of Arsenic] which results in decreased expression of MIR425 mRNA (PMID 38056122)
- [sodium arsenite results in increased abundance of arsenite] which results in decreased expression of MIR541 mRNA (PMID 31555879)
- [sodium arsenite results in increased abundance of arsenite] which results in decreased expression of MIR708 mRNA (PMID 31555879)
- [sodium arsenite results in increased abundance of arsenite] which results in increased expression of MIR708 mRNA (PMID 31555879)
- Methylnitrosourea promotes the reaction [sodium arsenite results in increased expression of MKI67 protein] (PMID 38977090)
- sodium arsenite promotes the reaction [Methylnitrosourea results in increased expression of MKI67 protein] (PMID 38977090)
- Tretinoin inhibits the reaction [sodium arsenite results in decreased expression of MKI67 protein] (PMID 21964460)
- SERPINH1 protein promotes the reaction [[sodium arsenite co-treated with Lipopolysaccharides] results in decreased expression of MMP1 mRNA] (PMID 35963424)
- [sodium arsenite co-treated with Lipopolysaccharides] results in decreased expression of MMP1 mRNA (PMID 35963424)
- mecobalamin inhibits the reaction [[sodium arsenite results in increased abundance of Arsenic] which results in increased activity of MMP2 protein] (PMID 33739591)
- [sodium arsenite results in increased abundance of Arsenic] which results in increased activity of MMP2 protein (PMID 33739591)
- Sodium Selenite inhibits the reaction [sodium arsenite results in increased secretion of MMP2 protein] (PMID 19933942)
- [alpha-Tocopherol co-treated with Ascorbic Acid] inhibits the reaction [sodium arsenite results in increased expression of MMP9 mRNA] (PMID 39325335)
- [alpha-Tocopherol co-treated with Ascorbic Acid] inhibits the reaction [sodium arsenite results in increased expression of MMP9 protein] (PMID 39325335)
- [Ascorbic Acid co-treated with alpha-Tocopherol] inhibits the reaction [sodium arsenite results in increased expression of MMP9 mRNA] (PMID 37704839)
- monoisoamyl-2,3-dimercaptosuccinate inhibits the reaction [sodium arsenite results in increased expression of MMP9 mRNA] (PMID 32474354)
- monoisoamyl-2,3-dimercaptosuccinate inhibits the reaction [sodium arsenite results in increased expression of MMP9 protein] (PMID 32474354)
- sodium arsenite results in increased expression of and results in increased secretion of and results in increased activity of MMP9 protein (PMID 29228391)
- sodium arsenite results in increased expression of and results in increased secretion of MMP9 protein (PMID 39325335)
- Sodium Selenite inhibits the reaction [sodium arsenite results in increased secretion of MMP9 protein] (PMID 19933942)
- [Ascorbic Acid co-treated with alpha-Tocopherol] inhibits the reaction [sodium arsenite results in decreased expression of MOB3B mRNA] (PMID 37704839)
- Telmisartan inhibits the reaction [sodium arsenite results in increased activity of MPO protein] (PMID 26439596)
- Acetylcysteine inhibits the reaction [sodium arsenite results in increased expression of MT1 mRNA] (PMID 27151894)
- Curcumin inhibits the reaction [sodium arsenite results in increased expression of MT1 protein] (PMID 31199764)
- Polysaccharides inhibits the reaction [sodium arsenite results in increased secretion of MT1 protein] (PMID 31163222)
- [sodium arsenite results in increased abundance of Arsenic] which results in increased expression of MT1 mRNA (PMID 31542844, 33127376)
- Succimer inhibits the reaction [sodium arsenite results in increased secretion of MT1 protein] (PMID 31163222)
- Zinc deficiency inhibits the reaction [[sodium arsenite results in increased abundance of Arsenic] which results in increased expression of MT1 mRNA] (PMID 31542844)
- [[sodium arsenite results in increased abundance of Arsenic] which co-treated with Zinc deficiency] results in increased expression of MT2A mRNA (PMID 31542844)
- [sodium arsenite results in increased abundance of Arsenic] which results in increased expression of MT2A mRNA (PMID 31542844)
- Zinc deficiency inhibits the reaction [[sodium arsenite results in increased abundance of Arsenic] which results in increased expression of MT2A mRNA] (PMID 31542844)
- Methylnitrosourea promotes the reaction [sodium arsenite results in increased phosphorylation of MTOR protein] (PMID 38977090)
- sodium arsenite promotes the reaction [Methylnitrosourea results in increased phosphorylation of MTOR protein] (PMID 38977090)
- [alpha-Tocopherol co-treated with Ascorbic Acid] inhibits the reaction [sodium arsenite results in increased expression of MVP mRNA] (PMID 39325335)
- ethyl 6-(N-(2-chloro-4-fluorophenyl)sulfamoyl)cyclohex-1-ene-1-carboxylate inhibits the reaction [sodium arsenite results in increased expression of MYD88 protein] (PMID 36988786, 39083929)
- Ginkgo biloba extract inhibits the reaction [sodium arsenite results in increased expression of MYD88 mRNA] (PMID 34251737)
- Ginkgo biloba extract inhibits the reaction [sodium arsenite results in increased expression of MYD88 protein] (PMID 34251737)
- SOCS1 protein inhibits the reaction [sodium arsenite results in increased expression of MYD88 protein] (PMID 36988786)
- Cyclosporine inhibits the reaction [[sodium arsenite results in increased abundance of Arsenic] which results in decreased expression of MYH6 mRNA] (PMID 33481702)
- [sodium arsenite results in increased abundance of Arsenic] which results in decreased expression of MYH6 mRNA (PMID 33481702)
- Cyclosporine inhibits the reaction [[sodium arsenite results in increased abundance of Arsenic] which results in increased expression of MYH7 mRNA] (PMID 33481702)
- [sodium arsenite results in increased abundance of Arsenic] which results in increased expression of MYH7 mRNA (PMID 33481702)
- Grape Seed Extract inhibits the reaction [sodium arsenite results in increased expression of NCF1 protein] (PMID 21605584)
- 3,4-dihydroxyphenylethanol inhibits the reaction [sodium arsenite results in decreased expression of ND1 mRNA] (PMID 28225195)
- 3,4-dihydroxyphenylethanol inhibits the reaction [sodium arsenite results in decreased expression of ND2 mRNA] (PMID 28225195)
- sodium arsenite results in decreased expression of and results in increased phosphorylation of NEFL protein (PMID 18674524)
- [sodium arsenite co-treated with lead acetate co-treated with Cadmium Chloride] results in decreased expression of NEFM protein (PMID 23680456)
- sodium arsenite affects the reaction [Sodium Fluoride results in increased expression of NFATC1 mRNA] (PMID 36456742)
- sodium arsenite inhibits the reaction [Sodium Fluoride results in increased expression of NFATC1 mRNA] (PMID 36456742)
- sodium arsenite inhibits the reaction [Sodium Fluoride results in increased expression of NFATC1 protein] (PMID 36456742)
- [Ascorbic Acid co-treated with alpha-Tocopherol] inhibits the reaction [sodium arsenite results in decreased expression of NFE2L2 protein] (PMID 37704839)
- carvacrol inhibits the reaction [sodium arsenite results in decreased expression of NFE2L2 mRNA] (PMID 39318027)
- coenzyme Q10 inhibits the reaction [sodium arsenite results in decreased expression of NFE2L2 mRNA] (PMID 27174133)
- Curcumin inhibits the reaction [sodium arsenite results in decreased expression of NFE2L2 protein] (PMID 24952339)
- [lead chloride co-treated with Cadmium Chloride co-treated with Mercuric Chloride co-treated with sodium arsenite] results in increased expression of NFE2L2 protein (PMID 36646412)
- Melatonin inhibits the reaction [[sodium arsenite results in increased abundance of Arsenic] which results in decreased expression of NFE2L2 protein] (PMID 38229313)
- Melatonin promotes the reaction [[sodium arsenite results in increased abundance of Arsenic] which results in increased expression of NFE2L2 protein] (PMID 35598369)
- naringin inhibits the reaction [sodium arsenite results in decreased expression of NFE2L2 mRNA] (PMID 27174133)
- Plant Extracts inhibits the reaction [sodium arsenite results in decreased expression of NFE2L2 mRNA] (PMID 26085057)
- Silybin inhibits the reaction [sodium arsenite results in decreased expression of NFE2L2] (PMID 24062023)
- [sodium arsenite results in increased abundance of Arsenic] which results in decreased expression of NFE2L2 mRNA (PMID 37906532)
- [sodium arsenite results in increased abundance of Arsenic] which results in decreased expression of NFE2L2 protein (PMID 37906532, 38229313)
- [sodium arsenite results in increased abundance of Arsenic] which results in increased expression of NFE2L2 protein (PMID 35598369)
- [Sodium Selenite co-treated with Plant Extracts] inhibits the reaction [sodium arsenite results in decreased expression of NFE2L2 mRNA] (PMID 26085057)
- [Sodium Selenite co-treated with zinc chloride] inhibits the reaction [[lead chloride co-treated with Cadmium Chloride co-treated with Mercuric Chloride co-treated with sodium arsenite] results in increased expression of NFE2L2 protein] (PMID 36646412)
- Sodium Selenite inhibits the reaction [sodium arsenite results in decreased expression of NFE2L2 mRNA] (PMID 26085057)
- sulforaphane inhibits the reaction [[sodium arsenite results in increased abundance of Arsenic] which results in decreased expression of NFE2L2 mRNA] (PMID 37906532)
- sulforaphane inhibits the reaction [[sodium arsenite results in increased abundance of Arsenic] which results in decreased expression of NFE2L2 protein] (PMID 37906532)
- Acetylcysteine inhibits the reaction [[sodium arsenite results in increased abundance of Arsenic] which results in increased expression of NFKB1 mRNA] (PMID 32402895)
- Calcitriol inhibits the reaction [sodium arsenite results in increased expression of and results in increased phosphorylation of NFKB1 protein] (PMID 39771102)
- carvacrol inhibits the reaction [sodium arsenite results in increased expression of NFKB1 mRNA] (PMID 39318027)
- ethyl 6-(N-(2-chloro-4-fluorophenyl)sulfamoyl)cyclohex-1-ene-1-carboxylate inhibits the reaction [sodium arsenite results in increased expression of and results in increased phosphorylation of NFKB1 protein] (PMID 39083929, 39771102)
- Galactose promotes the reaction [sodium arsenite results in increased expression of NFKB1 mRNA] (PMID 35259467)
- Ginkgo biloba extract inhibits the reaction [sodium arsenite results in increased expression of NFKB1 mRNA] (PMID 34251737)
- Ginkgo biloba extract inhibits the reaction [sodium arsenite results in increased expression of NFKB1 protein] (PMID 34251737)
- Polysaccharides inhibits the reaction [sodium arsenite results in increased expression of NFKB1 mRNA] (PMID 31163222)
- sodium arsenite inhibits the reaction [Sodium Fluoride results in increased expression of NFKB1 mRNA] (PMID 36456742)
- [sodium arsenite results in increased abundance of Arsenic] which results in increased expression of NFKB1 mRNA (PMID 32402895, 36822304)
- sodium arsenite results in increased expression of and results in increased phosphorylation of NFKB1 protein (PMID 34251737, 39083929, 39771102)
- Succimer inhibits the reaction [[sodium arsenite results in increased abundance of Arsenic] which results in increased expression of NFKB1 mRNA] (PMID 32402895)
- Succimer inhibits the reaction [sodium arsenite results in increased expression of NFKB1 mRNA] (PMID 31163222)
- zingerone inhibits the reaction [[sodium arsenite results in increased abundance of Arsenic] which results in increased expression of NFKB1 mRNA] (PMID 36822304)
- zingerone inhibits the reaction [sodium arsenite results in increased expression of NFKB1 mRNA] (PMID 38897041)
- ethyl 6-(N-(2-chloro-4-fluorophenyl)sulfamoyl)cyclohex-1-ene-1-carboxylate inhibits the reaction [sodium arsenite results in increased phosphorylation of NFKBIA protein] (PMID 36988786)
- SOCS1 protein inhibits the reaction [sodium arsenite results in increased phosphorylation of NFKBIA protein] (PMID 36988786)
- sodium arsenite inhibits the reaction [Ceruletide results in increased degradation of NFKBIA protein] (PMID 17941083)
- Taurine inhibits the reaction [sodium arsenite results in decreased expression of NFKBIA protein] (PMID 19429265)
- Calcitriol inhibits the reaction [sodium arsenite results in decreased expression of NIS protein] (PMID 39771102)
- ethyl 6-(N-(2-chloro-4-fluorophenyl)sulfamoyl)cyclohex-1-ene-1-carboxylate inhibits the reaction [sodium arsenite results in decreased expression of NIS protein] (PMID 39771102)
- acetovanillone inhibits the reaction [sodium arsenite results in increased expression of NLRP3 protein] (PMID 39201564)
- carvacrol inhibits the reaction [sodium arsenite results in increased expression of NLRP3 mRNA] (PMID 39318027)
- Matrines inhibits the reaction [sodium arsenite results in increased expression of NLRP3 protein] (PMID 39201564)
- N-(1,2,3,5,6,7-hexahydro-S-indacen-4-ylcarbamoyl)-4-(2-hydroxy-2-propanyl)-2-furansulfonamide inhibits the reaction [[sodium arsenite co-treated with Lipopolysaccharides] results in increased expression of NLRP3 protein] (PMID 35963424)
- N-(1,2,3,5,6,7-hexahydro-S-indacen-4-ylcarbamoyl)-4-(2-hydroxy-2-propanyl)-2-furansulfonamide inhibits the reaction [[sodium arsenite results in increased abundance of Arsenic] which results in increased expression of NLRP3 protein] (PMID 39657381)
- N-(1,2,3,5,6,7-hexahydro-S-indacen-4-ylcarbamoyl)-4-(2-hydroxy-2-propanyl)-2-furansulfonamide inhibits the reaction [sodium arsenite results in increased expression of NLRP3 protein] (PMID 38564859)
- [sodium arsenite co-treated with Lipopolysaccharides] promotes the reaction [SERPINH1 protein binds to NLRP3 protein] (PMID 35963424)
